Mitrophanov2011 - Mode of action of rFVIIa on thrombin generation (Update to Hockin2002 Blood Coagulation Model) (BioModels MODEL1806040001)

Organism: Homo sapiens
Publication: PMID 21641634
Annotated as: GO:0007596

Mathematical model of blood coagulation investigating effects of varied factor VIIa on thrombin generation. Model derived from Hockin2002/Butenas2004. Butenas added two new reactions (R28 and R29) and two new parameters (k43 and k44). Here, changes to parameters k32 and k38 and TF initial conc. changed to 5e-12

Compartments: compartment_1 (size 1)

Species
- TF: initial 5e-12; UniProt P13726 F3
- TF_VII: initial 0; UniProt P13726 F3; UniProt P08709 F7
- VII: initial 1e-08; UniProt P08709 F7
- TF_VIIa: initial 0; UniProt P08709 F7; UniProt P13726 F3
- VIIa: initial 1e-10; UniProt P08709 F7
- Xa: initial 0; UniProt P00742 F10
- IIa: initial 0; UniProt P00734 F2
- TF_VIIa_X: initial 0; UniProt P00742 F10; UniProt P08709 F7; UniProt P13726 F3
- X: initial 1.6e-07; UniProt P00742 F10
- TF_VIIa_Xa: initial 0; UniProt P13726 F3; UniProt P08709 F7; UniProt P00742 F10
- IX: initial 9e-08; UniProt P00740 F9
- TF_VIIa_IX: initial 0; UniProt P00740 F9; UniProt P08709 F7; UniProt P13726 F3
- IXa: initial 0; UniProt P00740 F9
- II: initial 1.4e-06; UniProt P00734 F2
- VIII: initial 7e-10; UniProt P00451 F8
- VIIIa: initial 0; UniProt P00451 F8
- IXa_VIIIa: initial 0; UniProt P00740 F9; UniProt P00451 F8
- IXa_VIIIa_X: initial 0; UniProt P00451 F8; UniProt P00742 F10; UniProt P00740 F9
- VIIIa1_L: initial 0; UniProt P00451 F8
- VIIIa2: initial 0; UniProt P00451 F8
- V: initial 2e-08; UniProt P12259 F5
- Va: initial 0; UniProt P12259 F5
- Xa_Va: initial 0; UniProt P00742 F10; UniProt P12259 F5
- Xa_Va_II: initial 0; UniProt P00742 F10; UniProt P00734 F2; UniProt P12259 F5
- mIIa: initial 0; UniProt P00734 F2
- TFPI: initial 2.5e-09; UniProt P10646 TFPI
- Xa_TFPI: initial 0; UniProt P00742 F10; UniProt P10646 TFPI
- TF_VIIa_Xa_TFPI: initial 0; UniProt P13726 F3; UniProt P10646 TFPI; UniProt P08709 F7; UniProt P00742 F10
- ATIII: initial 3.4e-06; UniProt P01008 SERPINC1
- Xa_ATIII: initial 0; UniProt P01008 SERPINC1; UniProt P00742 F10
- mIIa_ATIII: initial 0; UniProt P01008 SERPINC1; UniProt P00734 F2
- IXa_ATIII: initial 0; UniProt P01008 SERPINC1; UniProt P00740 F9
- IIa_ATIII: initial 0; UniProt P00734 F2; UniProt P01008 SERPINC1
- TF_VIIa_ATIII: initial 0; UniProt P01008 SERPINC1; UniProt P13726 F3; UniProt P08709 F7

Reactions
1. R1: TF + VII <=> TF_VII
   rate = compartment_1 * (k2 * TF * VII - k1 * TF_VII)
2. R2: TF + VIIa <=> TF_VIIa
   rate = compartment_1 * (k4 * TF * VIIa - k3 * TF_VIIa)
3. R3: TF_VIIa + VII => TF_VIIa + VIIa
   rate = compartment_1 * k5 * TF_VIIa * VII
4. R4: Xa + VII => Xa + VIIa
   rate = compartment_1 * k6 * Xa * VII
5. R5: IIa + VII => IIa + VIIa
   rate = compartment_1 * k7 * IIa * VII
6. R6: TF_VIIa + X <=> TF_VIIa_X
   rate = compartment_1 * (k9 * TF_VIIa * X - k8 * TF_VIIa_X)
7. R7: TF_VIIa + Xa <=> TF_VIIa_Xa
   rate = compartment_1 * (k12 * TF_VIIa * Xa - k11 * TF_VIIa_Xa)
8. R8: TF_VIIa + IX <=> TF_VIIa_IX
   rate = compartment_1 * (k14 * TF_VIIa * IX - k13 * TF_VIIa_IX)
9. R9: Xa + II => Xa + IIa
   rate = compartment_1 * k16 * Xa * II
10. R10: IIa + VIII => IIa + VIIIa
   rate = compartment_1 * k17 * IIa * VIII
11. R11: IXa + VIIIa <=> IXa_VIIIa
   rate = compartment_1 * (k19 * IXa * VIIIa - k18 * IXa_VIIIa)
12. R12: IXa_VIIIa + X <=> IXa_VIIIa_X
   rate = compartment_1 * (k21 * IXa_VIIIa * X - k20 * IXa_VIIIa_X)
13. R13: VIIIa <=> VIIIa1_L + VIIIa2
   rate = compartment_1 * (k24 * VIIIa - k23 * VIIIa1_L * VIIIa2)
14. R14: IXa_VIIIa_X => VIIIa1_L + VIIIa2 + X + IXa
   rate = compartment_1 * k25 * IXa_VIIIa_X
15. R15: IXa_VIIIa => VIIIa1_L + VIIIa2 + IXa
   rate = compartment_1 * k25 * IXa_VIIIa
16. R16: IIa + V => IIa + Va
   rate = compartment_1 * k26 * IIa * V
17. R17: Xa + Va <=> Xa_Va
   rate = compartment_1 * (k28 * Xa * Va - k27 * Xa_Va)
18. R18: Xa_Va + II <=> Xa_Va_II
   rate = compartment_1 * (k30 * Xa_Va * II - k29 * Xa_Va_II)
19. R19: mIIa + Xa_Va => IIa + Xa_Va
   rate = compartment_1 * k32 * mIIa * Xa_Va
20. R20: Xa + TFPI <=> Xa_TFPI
   rate = compartment_1 * (k34 * Xa * TFPI - k33 * Xa_TFPI)
21. R21: TF_VIIa_Xa + TFPI <=> TF_VIIa_Xa_TFPI
   rate = compartment_1 * (k36 * TF_VIIa_Xa * TFPI - k35 * TF_VIIa_Xa_TFPI)
22. R22: TF_VIIa + Xa_TFPI => TF_VIIa_Xa_TFPI
   rate = compartment_1 * k37 * TF_VIIa * Xa_TFPI
23. R23: Xa + ATIII => Xa_ATIII
   rate = compartment_1 * k38 * Xa * ATIII
24. R24: mIIa + ATIII => mIIa_ATIII
   rate = compartment_1 * k39 * mIIa * ATIII
25. R25: IXa + ATIII => IXa_ATIII
   rate = compartment_1 * k40 * IXa * ATIII
26. R26: IIa + ATIII => IIa_ATIII
   rate = compartment_1 * k41 * IIa * ATIII
27. R27: TF_VIIa + ATIII => TF_VIIa_ATIII
   rate = compartment_1 * k42 * TF_VIIa * ATIII
28. R6b: TF_VIIa_X => TF_VIIa_Xa
   rate = compartment_1 * k10 * TF_VIIa_X
29. R8b: TF_VIIa_IX => TF_VIIa + IXa
   rate = compartment_1 * k15 * TF_VIIa_IX
30. R12b: IXa_VIIIa_X => IXa_VIIIa + Xa
   rate = compartment_1 * k22 * IXa_VIIIa_X
31. R18b: Xa_Va_II => Xa_Va + mIIa
   rate = compartment_1 * k31 * Xa_Va_II
32. R28: IXa + X => IXa + Xa
   rate = compartment_1 * k43 * IXa * X
33. R29: mIIa + V => mIIa + Va
   rate = compartment_1 * k44 * mIIa * V

Rules and equations
- IIa_plus_1_2mIIa = IIa + 1.2 * mIIa
- minutes = time / 60

Parameters
k1 = 0.0031; k2 = 3.2e+06; k3 = 0.0031; k4 = 2.3e+07; k5 = 440000; k6 = 1.3e+07; k7 = 23000; k8 = 1.05; k9 = 2.5e+07; k10 = 6; k11 = 19; k12 = 2.2e+07
k13 = 2.4; k14 = 1e+07; k15 = 1.8; k16 = 7500; k17 = 2e+07; k18 = 0.005; k19 = 1e+07; k20 = 0.001; k21 = 1e+08; k22 = 8.2; k23 = 22000; k24 = 0.006
k25 = 0.001; k26 = 2e+07; k27 = 0.2; k28 = 4e+08; k29 = 103; k30 = 1e+08; k31 = 63.5; k32 = 2.3e+08; k33 = 0.00036; k34 = 900000; k35 = 0.00011; k36 = 3.2e+08
k37 = 5e+07; k38 = 4200; k39 = 7100; k40 = 490; k41 = 7100; k42 = 230; k43 = 5700; k44 = 3e+06